Pathway figure: Transcriptomic Analysis Implicates the p53 Signaling Pathway in the Establishment of HIV-1 Latency in Central Memory CD4 T Cells in an In Vitro Model
Paper: Transcriptomic Analysis Implicates the p53 Signaling Pathway in the Establishment of HIV-1 Latency in Central Memory CD4 T Cells in an In Vitro Model. Cory H. White, et al. PLoS Pathog. 2016 Nov;12(11):e1006026. PMC5127598, Fig 5
Text mining of the figure suggests these Homo sapiens genes: CDK2, ATM, ATR, FAS, BID, MYC, CASP3, PIGS, CASP9, MDM2, TSC2, IGFBP3, PTEN, SIAH1, COP1

Caption: Gene expression changes overlaid upon the KEGG p53 signaling pathway for all differentially expressed genes with an FDR corrected p-value <0.05. The shade of red indicates the degree of upregulation while the shade of blue indicates the degree of downregulation.
